Proposed signaling pathway and mechanism of O-1602 on lipid accumulation in hepatocytes
O-1602 Promotes Hepatic Steatosis through GPR55 and PI3 Kinase/Akt/SREBP-1c Signaling in Mice. Saeromi Kang, et al. Int J Mol Sci. 2021 Mar;22(6):3091. PMC8003045, F8

Proposed signaling pathway and mechanism of O-1602 on lipid accumulation in hepatocytes. O-1602 activation of GPR55 induces steatosis by inducing SREBP-1c through activation of PI3K/AKT and O-1602 induces Ca2+ increase in a GPR55-independent manner in hepatocytes.

Text mining of the figure suggests these Homo sapiens genes: GPR55, GNA13, GNA12, AKT2, AKT3, AKT1, SREBF1
